Organism: Mus musculus
Source: CORUM 5.0

Subunits:
- Anxa2
- S100a10
- Trpv5

Complex: TRPV5-S100A10-annexin 2 complex